Xyloglucan degradation: steps and enzymes across species

Class: Glucan metabolism. Curated in 1 organisms.

Members:
- Beta-glucosidase BoGH3A (EC 3.2.1.21), 1 protein: Hydrolysis of terminal, non-reducing beta-D-glucosyl residues with release of beta-D-glucose.
- Beta-galactosidase BoGH2A (EC 3.2.1.23), 1 protein: Hydrolysis of terminal non-reducing beta-D-galactose residues in beta-D-galactosides.
- Alpha-xylosidase BoGH31A (EC 3.2.1.177), 1 protein: Hydrolysis of terminal, non-reducing alpha-D-xylose residues with release of alpha-D-xylose.
- Xyloglucan-specific endo-beta-1,4-glucanase BoGH9A (EC 3.2.1.151), 1 protein: xyloglucan + H2O = xyloglucan oligosaccharides.
- IPT/TIG domain-containing protein BACOVA_02650, 1 protein
- SusD-like protein BACOVA_02651, 1 protein
- Xyloglucan-specific endo-beta-1,4-glucanase BoGH5A (EC 3.2.1.151), 1 protein: xyloglucan + H2O = xyloglucan oligosaccharides.
- Non-reducing end alpha-L-arabinofuranosidase BoGH43A (EC 3.2.1.55), 1 protein: Hydrolysis of terminal non-reducing alpha-L-arabinofuranoside residues in alpha-L-arabinosides.
- Non-reducing end alpha-L-arabinofuranosidase BoGH43B (EC 3.2.1.55), 1 protein: Hydrolysis of terminal non-reducing alpha-L-arabinofuranoside residues in alpha-L-arabinosides.
- Beta-glucosidase BoGH3B (EC 3.2.1.21), 1 protein: Hydrolysis of terminal, non-reducing beta-D-glucosyl residues with release of beta-D-glucose.
